3,4-dihydroxyphenylacetaldehyde
Equus caballus, Comparative Toxicogenomics Database, MeSH C007430

Effects on cell and tissue processes:
- 3,4-dihydroxyphenylacetaldehyde results in decreased glutathione transferase activity, in Liver (PMID 34314733)
- Cysteine inhibits the reaction [3,4-dihydroxyphenylacetaldehyde results in decreased glutathione transferase activity], in Liver (PMID 34314733)
- Glutathione inhibits the reaction [3,4-dihydroxyphenylacetaldehyde results in decreased glutathione transferase activity], in Liver (PMID 34314733)
